MNXR99356: Beta oxidation of long chain fatty acid

Reaction: NADH (MNXM10) + acetyl-CoA (MNXM1104266) + (5Z,8Z,11Z,14Z,17Z)-eicosapentaenoyl-CoA (MNXM1105681) + H(+) (MNXM1) = (4Z,7Z,10Z,13Z,16Z,19Z)-docosahexaenoyl-CoA (MNXM1104405) + CoA (MNXM727276) + NAD(+) (MNXM8) + H2O (WATER)
Mass and charge balanced.

The same reaction in each source database:
- BiGG FAOXC226205m (Beta oxidation of long chain fatty acid): Acetyl-CoA + H+ + Nicotinamide adenine dinucleotide - reduced + Timnodonyl coenzyme A = Coenzyme A + H2O H2O + Nicotinamide adenine dinucleotide + Cervonyl coenzyme A
- BiGG FAOXC226205x (Beta oxidation of long chain fatty acid): Acetyl-CoA + H+ + Nicotinamide adenine dinucleotide - reduced + Timnodonyl coenzyme A = Coenzyme A + H2O H2O + Nicotinamide adenine dinucleotide + Cervonyl coenzyme A
- VMH FAOXC226205m: Water + Nicotinamide adenine dinucleotide + Coenzyme A + cervonyl coenzyme A => h + Nicotinamide adenine dinucleotide - reduced + Acetyl-CoA + timnodonyl coenzyme A
- VMH FAOXC226205x: Nicotinamide adenine dinucleotide + Coenzyme A + Water + cervonyl coenzyme A => h + Nicotinamide adenine dinucleotide - reduced + Acetyl-CoA + timnodonyl coenzyme A
